Organism: Homo sapiens
Source: UniProt tissue, tissue

Members (2):
- CEACAM7, CHST5

Category: Colonic adenocarcinomas